Organism: Natronomonas pharaonis (strain ATCC 35678 / DSM 2160 / CIP 103997 / JCM 8858 / NBRC 14720 / NCIMB 2260 / Gabara) (Halobacterium pharaonis)

Sub-pathway: biotin from 7,8-diaminononanoate
Step 2 of 2: Biotin synthase, gene bioB (NP_4236A), UniProt Q3INU3, EC 2.8.1.6
  (4R,5S)-dethiobiotin + (sulfur carrier)-SH + 2 reduced [2Fe-2S]-[ferredoxin] + 2 S-adenosyl-L-methionine = (sulfur carrier)-H + biotin + 2 5'-deoxyadenosine + 2 L-methionine + 2 oxidized [2Fe-2S]-[ferredoxin] [RHEA:22060]
  Cofactors: [4Fe-4S] cluster, [2Fe-2S] cluster
  Function: Catalyzes the conversion of dethiobiotin (DTB) to biotin by the insertion of a sulfur atom into dethiobiotin via a radical-based mechanism.
  Evidence for the pathway: by sequence model

Pathway: biotin biosynthesis (cofactor biosynthesis) in Natronomonas pharaonis (strain ATCC 35678 / DSM 2160 / CIP 103997 / JCM 8858 / NBRC 14720 / NCIMB 2260 / Gabara) (Halobacterium pharaonis).
